Candidate Homo sapiens genes, from OCR of the figure and alias matching: AZU1, HDLBP, SLBP, STAM2, HEBP1, NMNAT1, ALPK1, TIFA, IL22, NFKB1

Caption: ALPK1‐TIFA‐NF‐κB axis. Once HBP and ADP‐Hep, bacterial products of the LPS biosynthetic pathway, are transported into the host cell, both types of sugars activate NF‐κB signaling pathway. ADP‐heptose 7‐P, which is converted from HBP by host enzyme NMNAT, interacts to N‐terminus of ALPK1. Activated ALPK1 phosphorylates TIFA and induces the TIFA oligomerization with TRAFs, named TIFAsome. ADP‐Hep can also interact with ALPK1 in the same fashion, leading to the activation of NF‐κB and inflammation. ADP‐Hep has much more potent NF‐κB activator than HBP. ADP‐Hep, ADP‐β‐D‐manno‐heptose; ALPK1, alpha‐kinase 1; HBP, D‐glycero‐β‐D‐manno‐heptose 1,7‐bisphosphate; LPS, lipopolysaccharide; NMNAT, nicotinamide mononucleotide adenylyltransferase; TIFA, TRAF‐interacting protein with forkhead‐associated domain; TRAF, TNF receptor‐associated factor
Paper: Innate immunity in allergy. Kazuhiko Maeda, et al. Allergy. 2019 Sep;74(9):1660-1674. PMC6790574, F6
Pathway figure: ALPK1‐TIFA‐NF‐KB axis
